# Fatty acid oxidation complex subunit alpha (fadB, b3846, UniProt P21177); also called Enoyl-CoA hydratase/Delta(3)-cis-Delta(2)-trans-enoyl-CoA isomerase/3-hydroxybutyryl-CoA epimerase, 3-hydroxyacyl-CoA dehydrogenase

Organism: Escherichia coli K-12 MG1655
EC: 4.2.1.17, 5.1.2.3, 5.3.3.8, 1.1.1.35
General function: Involved in 3-hydroxyacyl-CoA dehydrogenase activity
Specific function: Catalyzes the formation of an hydroxyacyl-CoA by addition of water on enoyl-CoA. Also exhibits 3-hydroxyacyl-CoA epimerase and 3-hydroxyacyl-CoA dehydrogenase activities. Involved in the aerobic and anaerobic degradation of long-chain fatty acids

## Reactions
3-Hydroxybutyryl-CoA => (R)-3-hydroxybutanoyl-CoA (PMID 22102590)
3-Hydroxybutyryl-CoA <=> Crotonoyl-CoA + Water (PMID 21988831)
(S)-3-Hydroxyisobutyrate + NAD <=> (S)-Methylmalonic acid semialdehyde + NADH + Hydrogen ion
(6Z,9Z,12Z,15Z,18Z,21Z)-3-Hydroxytetracosahexa-6,9,12,15,18,21-enoyl-CoA <=> (2E,6Z,9Z,12Z,15Z,18Z,21Z)-Tetracosahepta-2,6,9,12,15,18,21-enoyl-CoA + Water
(6Z,9Z,12Z,15Z,18Z)-3-Hydroxytetracosapenta-6,9,12,15,18-enoyl-CoA <=> (2E,6Z,9Z,12Z,15Z,18Z)-Tetracosahexa-2,6,9,12,15,18-enoyl-CoA + Water
(3S)-3-Hydroxyacyl-CoA <=> trans-2,3-Dehydroacyl-CoA + trans-3-Enoyl-CoA + Water
(3S)-3-Hydroxyacyl-CoA + NAD <=> 3-Oxoacyl-CoA + NADH + Hydrogen ion
(S)-3-hydroxyacyl-CoA + NAD => 3-oxoacyl-CoA + NADH
(3S)-3-hydroxyacyl-CoA => trans-2(or 3)-enoyl-CoA + Water

## Pathways
1,4-Dichlorobenzene degradation (ec00627); Benzoate degradation via hydroxylation (ec00362); Biosynthesis of unsaturated fatty acids (ec01040); Butanoate metabolism (ec00650); Caprolactam degradation (ec00930); Fatty acid elongation in mitochondria (ec00062); Fatty acid metabolism (ec00071); Geraniol degradation (ec00281); Limonene and pinene degradation (ec00903); Lysine degradation (ec00310); Metabolic pathways (eco01100); Microbial metabolism in diverse environments (ec01120); Phenylalanine metabolism (ec00360); Propanoate metabolism (ec00640); Reductive carboxylate cycle (CO2 fixation) (ec00720); Tryptophan metabolism (ec00380); Valine, leucine and isoleucine degradation (ec00280); alpha-Linolenic acid metabolism (ec00592); beta-Alanine metabolism (ec00410)

## Metabolites
(2E)-5-Methylhexa-2,4-dienoyl-CoA; (2E)-Decenoyl-CoA; (2E)-Dodecenoyl-CoA; (2E)-Hexadecenoyl-CoA; (2E)-Octenoyl-CoA; (2E)-Tetradecenoyl-CoA; (3S)-3-Hydroxyadipyl-CoA; (3Z)-Dodec-3-enoyl-CoA; (S)-3-Hydroxybutanoyl-CoA; (S)-3-Hydroxydodecanoyl-CoA; (S)-3-Hydroxyhexadecanoyl-CoA; (S)-3-Hydroxyisobutyryl-CoA; (S)-3-Hydroxyoctadecanoyl-CoA; (S)-3-Hydroxytetradecanoyl-CoA; (S)-Hydroxydecanoyl-CoA; (S)-Hydroxyhexanoyl-CoA; (S)-Hydroxyoctanoyl-CoA; (S)-Methylmalonic acid semialdehyde; 2-Methylacetoacetyl-CoA; 3-Hydroxy-5-methylhex-4-enoyl-CoA; 3-Hydroxybutyryl-CoA; 3-Hydroxyisovaleryl-CoA; 3-Methylcrotonyl-CoA; 3-Oxoadipyl-CoA; 3-Oxodecanoyl-CoA; 3-Oxododecanoyl-CoA; 3-Oxohexadecanoyl-CoA; 3-Oxohexanoyl-CoA; 3-Oxooctadecanoyl-CoA; 3-Oxooctanoyl-CoA; 3-Oxotetradecanoyl-CoA; 5-Carboxy-2-pentenoyl-CoA; 5-Methyl-3-oxo-4-hexenoyl-CoA; Acetoacetyl-CoA; Acrylyl-CoA; Crotonoyl-CoA; Hydrogen ion; Methacrylyl-CoA; NAD; NADH; Octadecenoyl-CoA (N-C18:1CoA); Tiglyl-CoA; trans,cis-Lauro-2,6-dienoyl-CoA; trans-2-Hexenoyl-CoA; Trans-Octadec-2-enoyl-CoA; Water

## Gene Ontology
Component: fatty acid beta-oxidation multienzyme complex; macromolecular complex; protein complex
Function: 3-hydroxyacyl-CoA dehydrogenase activity; 3-hydroxybutyryl-CoA epimerase activity; binding; carbon-oxygen lyase activity; catalytic activity; coenzyme binding; cofactor binding; dodecenoyl-CoA delta-isomerase activity; enoyl-CoA hydratase activity; hydro-lyase activity; intramolecular oxidoreductase activity; intramolecular oxidoreductase activity, transposing C=C bonds; isomerase activity; lyase activity; oxidoreductase activity; oxidoreductase activity, acting on CH-OH group of donors; oxidoreductase activity, acting on the CH-OH group of donors, NAD or NADP as acceptor; racemase and epimerase activity; racemase and epimerase activity, acting on hydroxy acids and derivatives
Process: carboxylic acid metabolic process; cellular metabolic process; fatty acid catabolic process; fatty acid metabolic process; lipid catabolic process; lipid metabolic process; metabolic process; monocarboxylic acid metabolic process; organic acid metabolic process; oxidation reduction; oxoacid metabolic process; primary metabolic process

## References
PMID 9278503, PMID 12535077, PMID 1379743, PMID 1699931, PMID 16738553, PMID 2204034, PMID 1712230